cilium basal body
Organism: Homo sapiens
Source: Ramilowski location, location

Members (24):
1. ALMS1, ARL6, B9D1, B9D2, CC2D2A, CCSAP, CEP250, CEP41, FAM161A, IFT140, LCA5, MKS1, NPHP4, OFD1, PKHD1, POC1A, POC1B, PTPN23, RPGR, RPGRIP1L, RTTN, TMEM67, TPGS1, TTLL6